Left side:
- 4alpha-carboxy-4beta-methyl-5alpha-cholest-7-ene-3beta-ol [3β-hydroxy-4β-methyl-5α-cholest-7-ene-4α-carboxylate]: CHEBI:58387; formula C29H47O3, charge -1; SMILES CC(C)CCC[C@@H](C)[C@H]1CC[C@H]2C3=CC[C@@H]4[C@](C)(CC[C@H](O)[C@@]4(C)C(=O)[O-])[C@H]3CC[C@]12C
- NAD(+) [NAD(1−)]: CHEBI:57540; formula C21H26N7O14P2, charge -1; SMILES NC(=O)c1ccc[n+]([C@@H]2O[C@H](COP(=O)([O-])OP(=O)([O-])OC[C@H]3O[C@@H](n4cnc5c(N)ncnc54)[C@H](O)[C@@H]3O)[C@@H](O)[C@H]2O)c1
Right side:
- 4alpha-methyl-5alpha-cholest-7-en-3-one [4α-methyllathosterone]: CHEBI:16495; formula C28H46O, charge 0; SMILES CC(C)CCC[C@@H](C)[C@H]1CC[C@H]2C3=CC[C@H]4[C@H](C)C(=O)CC[C@]4(C)[C@H]3CC[C@]12C
- CO2 [carbon dioxide]: CHEBI:16526; formula CO2, charge 0; SMILES O=C=O
- NADH [NADH(2−)]: CHEBI:57945; formula C21H27N7O14P2, charge -2; SMILES NC(=O)C1=CN([C@@H]2O[C@H](COP(=O)([O-])OP(=O)([O-])OC[C@H]3O[C@@H](n4cnc5c(N)ncnc54)[C@H](O)[C@@H]3O)[C@@H](O)[C@H]2O)C=CC1
Reaction SMILES (left to right): [H][C@@]12CC=C3[C@]([H])(CC[C@@]4(C)[C@@]3([H])CC[C@]4([H])[C@H](C)CCCC(C)C)[C@@]1(C)CC[C@H](O)[C@@]2(C)C(=O)[O-].NC(=O)C1=CC=C[N+]([C@@H]2O[C@H](COP(=O)([O-])OP(=O)([O-])OC[C@H]3O[C@@H](N4C=NC5=C4N=CN=C5N)[C@H](O)[C@@H]3O)[C@@H](O)[C@H]2O)=C1>>[H][C@@]12CC[C@]([H])([C@H](C)CCCC(C)C)[C@@]1(C)CC[C@@]1([H])/C2=C\C[C@@]2([H])[C@H](C)C(=O)CC[C@]12C.O=C=O.NC(=O)C1=CN([C@@H]2O[C@H](COP(=O)([O-])OP(=O)([O-])OC[C@H]3O[C@@H](N4C=NC5=C4N=CN=C5N)[C@H](O)[C@@H]3O)[C@@H](O)[C@H]2O)C=CC1
Status: approved, chemically balanced.

These participants make up RHEA:20669: 4alpha-carboxy-4beta-methyl-5alpha-cholest-7-ene-3beta-ol + NAD(+) = 4alpha-methyl-5alpha-cholest-7-en-3-one + CO2 + NADH
Gene Ontology function: GO:0102175 3-beta-hydroxysteroid dehydrogenase (NAD+)/C4-decarboxylase activity
Cross-references: MetaCyc 1.1.1.170-RXN; KEGG R04483
Specific form of: a 3beta-hydroxysteroid-4alpha-carboxylate + NAD(+) = a 3-oxosteroid + CO2 + NADH (RHEA:34775)
